Pathway: Cell cycle: G2/M phase transition (part 1 of 2)
Organism: Homo sapiens
SIGNOR pathway: SIGNOR-G2-M_transView

Cell cycle progression is a tightly regulated process that depends on the expression and activation of positive and negative regulators of the cell cycle machinery. The term 'cell-cycle checkpoint' refers to mechanisms by which the cell actively halts progression through the cell cycle until it can ensure that an earlier process, such as DNA replication or mitosis, is complete. The G2 checkpoint (also known as the G2/M checkpoint) prevents cells from initiating mitosis when they experience DNA damage during G2, or when they progress into G2 with some unrepaired damage inflicted during previous phases (S or G1). The critical target of the G2 checkpoint is the mitosis-promoting activity of the cyclin B/CDK1 kinase, whose activation after various stresses is inhibited by ATM/ATR, CHK1/CHK2 and/or degradation and/or inhibition of the CDC25 family of phosphatases that normally activate CDK1 at the G2/M boundary (Kastan and Bartek, 2004).

Causal relations, from stimulus to outcome:
- DNA_damage (stimulus) up-regulates the quantity of TP53 (indirect).
  Evidence (PMID 19879762; Homo sapiens): In the case of DNA-damage, phosphorylation of both p53 and Mdm2 by the checkpoint kinases ATM, ATR, Chk1 and Chk2 contributes to the dissociation of the Mdm2-p53 complex, leading to enhanced cellular p53 levels that primarily accumulate in the nucleus.
- DNA_damage (stimulus) up-regulates ATR (indirect).
  Evidence (PMID 21034966; Homo sapiens): the ATM-Chk2 and ATR-Chk1 pathways, which are activated by DNA double-strand breaks (DSBs) and single-stranded DNA respectively.
- DNA_damage (stimulus) up-regulates the activity of CHEK2 (indirect).
  Evidence (PMID 19151762; Homo sapiens): Cell cycle progression is monitored constantly to ensure faithful passage of genetic codes and genome stability. We have demonstrated previously that, upon DNA damage, TTK/hMps1 activates the checkpoint kinase CHK2 by phosphorylating CHK2 at Thr68
- DNA_damage (stimulus) up-regulates the activity of ATM (indirect).
  Evidence (PMID 12556884; Homo sapiens, HEK-293 cell): Cellular irradiation induces rapid intermolecular autophosphorylation of serine 1981 that causes dimer dissociation and initiates cellular ATM kinase activity. Most ATM molecules in the cell are rapidly phosphorylated on this site after doses of radiation as low as 0.5 Gy, and binding of a phosphospecific antibody is detectable after the introduction of only a few DNA double-strand breaks in the cell. Activation of the ATM kinase seems to be an initiating event in cellular responses to irradiation.
- DNA_damage (stimulus) up-regulates CHEK1 (indirect).
  Evidence (PMID 26527132; Homo sapiens): Checkpoint kinase 1 (CHK1) is a key component of the ATR-dependent DNA damage response pathway that protects cells from RS by preventing replication fork collapse and activating homologous DNA repair.
- DNA_damage (stimulus) up-regulates the activity of CDKN2A (indirect).
  Evidence (PMID 25101116; Homo sapiens): ARF: a versatile DNA damage response ally at the crossroads of development and tumorigenesis. Alternative reading frame (ARF) is a tumor suppressor protein that senses oncogenic and other stressogenic signals. It can trigger p53-dependent and -independent responses with cell cycle arrest and apoptosis induction being the most prominent ones.
- DNA_damage (stimulus) up-regulates ATM (indirect).
  Evidence (PMID 21034966; Homo sapiens): the ATM-Chk2 and ATR-Chk1 pathways, which are activated by DNA double-strand breaks (DSBs) and single-stranded DNA respectively.
- GFs (stimulus) up-regulates the activity of AKT (protein family) (indirect).
  Evidence (PMID 23300340; Homo sapiens): Akt normally resides in the cytosol under serum-starved conditions, but translocates to the plasma membrane where it is subsequently phosphorylated and activated in response to growth factor treatment. Phosphorylation of Akt at Thr308 by phosphoinositide-dependent kinase-1 (PDK1) and at Ser473 by mammalian target of rapamycin (mTOR) complex 2 (mTORC2) is required for full Akt activation
- CHEK1 (Serine/threonine-protein kinase Chk1) up-regulates the activity of TP53 by phosphorylation at Ser378 (SKKGQSTsRHKKLMF), Thr387 (HKKLMFKtEGPDSD), Thr18 (EPPLSQEtFSDLWKL), Ser366 (PGGSRAHsSHLKSKK), Ser20 (PLSQETFsDLWKLLP), Ser15 (PSVEPPLsQETFSDL), Ser37 (NVLSPLPsQAMDDLM).
  Evidence (PMID 15659650; Homo sapiens): Phosphorylation by chk1 of at least three of these sites, Ser366, Ser378, and Thr387, was induced by DNA damage.
  Evidence (PMID 15659650; Homo sapiens): CHK1 and CHK2 phosphorylate the p53 N terminus at Ser15, Thr18, Ser20, and Ser37
- CHEK1 up-regulates the activity of CHEK1 by phosphorylation at Ser296 (GFSKHIQsNLDFSPV).
  Evidence (PMID 23068608; Homo sapiens, U2-OS cell): TheSer296autophosphorylation ofCHK1is mainly regulated by an intramolecular mechanism in response to DNA damage.
  Evidence (PMID 15707391; Xenopus laevis): This suggests that Ser296 is probably one of the sites autophosphorylated when Chk1 is fully activated [21], despite the sequence surrounding Ser296 (FSKHIQS296NL) being only weakly related to the optimal Chk1-recognition motif (M/I/L/V)-X-(R/K)-X-X-(S/T), where (S/T) is the phosphorylated residue
- CHEK1 up-regulates the activity of RB1 by phosphorylation at Ser612 (MYLSPVRsPKKKGST).
  Evidence (PMID 17380128; Homo sapiens): These results suggest that ser612 is phosphorylated by chk1/2 after dna damage, leading to the formation of prb-e2f-1. phosphorylation of prb at ser612 enhanced the formation of a complex between prb and e2f-1
- CHEK1 up-regulates RAD51 by phosphorylation at Thr309 (LRKGRGEtRICKIYD).
  Evidence (PMID 15665856; Homo sapiens): We demonstrate that chk1 interacts with rad51, and that rad51 is phosphorylated on thr 309 in a chk1-dependent manner
- CHEK1 destabilizes CDKN1A by phosphorylation at Ser146 (GRKRRQTsMTDFYHS), Thr145 (QGRKRRQtSMTDFYH).
  Evidence (PMID 25486478; Homo sapiens): Responsible for this degradation is the checkpoint kinase Chk1, which phosphorylates p21 Waf1 on T145 and S146 residues and induces its proteasome-dependent proteolysis.
  Evidence (PMID 25486478; Homo sapiens): Responsible for this degradation is the checkpoint kinase Chk1, which phosphorylates p21(Waf1) on T145 and S146 residues and induces its proteasome-dependent proteolysis.
- CHEK1 down-regulates CDC25A by phosphorylation at Ser178 (LFTQRQNsAPARMLS), Ser76 (SNLQRMGsSESTDSG), Ser279 (VLKRPERsQEESPPG), Ser293 (GSTKRRKsMSGASPK), Thr507 (KFRTKSRtWAGEKSK), Ser124 (PALKRSHsDSLDHDI).
  Evidence (PMID 20068082; Homo sapiens): The signal for ubiquitination after uv and ir exposure is created by phosphorylation of cdc25a mediated by chk1 and chk2, respectively. Chk1 is a major kinase phosphorylating cdc25a (ser76/124) and cdc25c (ser216). regulation;btrc(induces);14-3-3 beta(induces);apoptosis, altered;14-3-3 beta(induces);ccna1(disrupts);cdk2(disrupts);cdk1(disrupts);ccnb1(disrupts);
  Evidence (PMID 20068082; Homo sapiens): The signal for ubiquitination after uv and ir exposure is created by phosphorylation of cdc25a mediated by chk1 and chk2, respectively. Chk1 is a major kinase phosphorylating cdc25a (ser76/124) and cdc25c (ser216).
- CHEK2 (Serine/threonine-protein kinase Chk2) stabilizes TP53 by phosphorylation at Ser366 (PGGSRAHsSHLKSKK), Thr18 (EPPLSQEtFSDLWKL), Ser37 (NVLSPLPsQAMDDLM), Ser15 (PSVEPPLsQETFSDL), Ser378 (SKKGQSTsRHKKLMF), Ser20 (PLSQETFsDLWKLLP).
  Evidence (PMID 10673501; Homo sapiens, HeLa cell): Chk1/chk2 and atm/atr also phosphorylate the effector p53, increasing its stability.We Have demonstrated that the human homologs of the checkpoint kinases, chk1 and chk2/hcds1, phosphorylate at least three dna damage-inducible phosphorylation sites in p53.
  Evidence (PMID 10710310; Homo sapiens): Chk1/chk2 and atm/atr also phosphorylate the effector p53, increasing its stability.We Have demonstrated that the human homologs of the checkpoint kinases, chk1 and chk2/hcds1, phosphorylate at least three dna damage-inducible phosphorylation sites in p53.
  Evidence (PMID 10656682; Homo sapiens): Chk1/chk2 and atm/atr also phosphorylate the effector p53, increasing its stability.We Have demonstrated that the human homologs of the checkpoint kinases, chk1 and chk2/hcds1, phosphorylate at least three dna damage-inducible phosphorylation sites in p53.
  Evidence (PMID 15659650; Homo sapiens, LNCaP cell): The cell cycle checkpoint kinases CHK1 and CHK2 have been shown to phosphorylate multiple sites in the N-terminal domain of p53, consequently leading to p53 stabilization and activation. Phosphorylation of at least three of these sites, Ser366, Ser378, and Thr387, was induced by DNA damage.
  Evidence (PMID 17339337; Homo sapiens, B-lymphocyte): Chk1/chk2 and atm/atr also phosphorylate the effector p53, increasing its stability.We Have demonstrated that the human homologs of the checkpoint kinases, chk1 and chk2/hcds1, phosphorylate at least three dna damage-inducible phosphorylation sites in p53.
  Evidence (PMID 17339337; Homo sapiens): Chk1/chk2 and atm/atr also phosphorylate the effector p53, increasing its stability. We have demonstrated that the human homologs of the checkpoint kinases, chk1 and chk2/hcds1, phosphorylate at least three dna damage-inducible phosphorylation sites in p53.
  Evidence (PMID 10801407; Homo sapiens): The tumour suppressor protein p53 is stabilised and activated in response to ionising radiation. This is known to depend on the kinase atm;recent results suggest atm acts via the downstream kinase chk2/hcds1, which stabilises p53 at least in part by direct phosphorylation of residue serine 20
  Evidence (PMID 15659650; Homo sapiens): The cell cycle checkpoint kinases CHK1 and CHK2 have been shown to phosphorylate multiple sites in the N-terminal domain of p53, consequently leading to p53 stabilization and activation. Phosphorylation of at least three of these sites, Ser366, Ser378, and Thr387, was induced by DNA damage. On activation, both of these kinases also phosphorylate multiple sites in the p53 N-terminal domain. These include Ser15, Thr18, Ser20, and Ser37, which are all DNA-damageinducible sites
- CHEK2 up-regulates the activity of CHEK2 by phosphorylation at Ser379 (SKILGETsLMRTLCG), Thr387 (LMRTLCGtPTYLAPE), Thr383 (GETSLMRtLCGTPTY), Thr68 (SSLETVStQELYSIP), Ser516 (PQVLAQPsTSRKRPR).
  Evidence (PMID 18644861; Homo sapiens, HEK-293 cell): Regulation of chk2 ubiquitination and signaling through autophosphorylation of serine 379.Thus, auto-/transphosphorylation of s379 is required for chk2 ubiquitination and effector function
  Evidence (PMID 11901158; Homo sapiens, HEK-293 cell): Phosphorylation of thr-68 by the ataxia telangiectasia-mutated is necessary for efficient activation of chk2 when cells are exposed to ionizing radiation. By an unknown mechanism, this initial event promotes additional autophosphorylation events including modifications of thr-383 and thr-387
  Evidence (PMID 11901158; Homo sapiens, HEK-293 cell): Thus, activation of chk2 in irradiated cells may occur through oligomerization of chk2 via binding of the thr-68-phosphorylated region of one chk2 to the fha domain of another. Oligomerization of chk2 may therefore increase the efficiency of trans-autophosphorylation resulting in the release of active chk2 monomers that proceed to enforce checkpoint control in irradiated cells.
  Evidence (PMID 12855706; Homo sapiens, HCT-15 cell): Chk2 is also autophosphorylated following dna damage. It is proposed that autophosphorylation of chk2 may contribute to chk2 activation. To fully understand the regulation of chk2, we mapped an in vitro chk2 autophosphorylation site at c-terminal serine 516 site (ser-516). Ser-516 of chk2 is phosphorylated following radiation in vivo, and this phosphorylation depends on the kinase activity of chk2.
- CHEK2 up-regulates the activity of TP53 by phosphorylation at Ser20 (PLSQETFsDLWKLLP).
  Evidence (PMID 17339337; Homo sapiens): Evaluation of these calcium calmodulin kinase superfamily members as candidate Ser(20) kinases in vivo has shown that only CHK1 or DAPK-1 can stimulate p53 transactivation and induce Ser(20) phosphorylation of p53.  Thus, endogenous CHK1 is required for the majority of Ser20 site phosphorylation of ectopically expressed p53 in H1299 cells.
- CHEK2 destabilizes CDC25A by phosphorylation at Ser279 (VLKRPERsQEESPPG), Ser178 (LFTQRQNsAPARMLS), Ser124 (PALKRSHsDSLDHDI), Ser293 (GSTKRRKsMSGASPK).
  Evidence (PMID 12676583; Homo sapiens; Phosphorylation is the signal for ubiquitination): We show that ir-induced destruction of cdc25a requires both atm and the chk2-mediated phosphorylation of cdc25a on serine 123. the basal turnover of cdc25a operating in unperturbed s phase required chk1-dependent phosphorylation of serines 123, 178, 278, and 292. Ir-induced acceleration of cdc25a proteolysis correlated with increased phosphate incorporation into these residues generated by a combined action of chk1 and chk2 kinases.
  Evidence (PMID 14559997; Homo sapiens; Phosphorylation is the signal for ubiquitination): The order and fidelity of cell cycle events in mammals is intimately linked to the integrity of the Chk1 kinase-Cdc25A phosphatase pathway. Chk1 phosphorylation targets Cdc25A for destruction and, as shown here, inhibits interactions between Cdc25A and its mitotic substrate cyclin B1-Cdk1. Phosphorylation of Cdc25A on serine 178 and threonine 507 facilitates 14-3-3 binding, and Chk1 phosphorylates both residues in vitro.
  Evidence (PMID 11298456; Homo sapiens): We conclude that Chk2-dependent phosphorylation of Cdc25A on Ser 123 represents a critical step in promoting its rapid destruction in response to IR-induced DNA damage.
  Evidence (PMID 11298456; Homo sapiens; Phosphorylation is the signal for ubiquitination): We show that IR-induced destruction of Cdc25A requires both ATM and the Chk2-mediated phosphorylation of Cdc25A on serine 123.
- CHEK2 down-regulates the quantity of CDC25A by phosphorylation at Ser293 (GSTKRRKsMSGASPK), Ser178 (LFTQRQNsAPARMLS), Ser124 (PALKRSHsDSLDHDI), Ser279 (VLKRPERsQEESPPG).
  Evidence (PMID 12676583; Homo sapiens): Chk2 phosphorylates a subset of the Chk1-targeted sites of Cdc25A   Phosphorylation of serines 123, 178, 278, and 292 regulates both basal and IR-induced accelerated proteolysis of Cdc25A
- CHEK2 stabilizes E2F1 by phosphorylation at Ser364 (PLLSRMGsLRAPVDE).
  Evidence (PMID 22558186; Homo sapiens): Among these effector proteins, chk1 phosphorylates tlk12 and rad51, while brca, pik3, pml and e2f1 are chk2 substrates.
  Evidence (PMID 12717439; Homo sapiens): We report that checkpoint kinase 2 (chk2) regulates e2f-1 activity in response to the dna-damaging agent etoposide. A chk2 consensus phosphorylation site in e2f-1 is phosphorylated in response to dna damage
- CHEK2 up-regulates the activity of E2F1 by phosphorylation at Ser364 (PLLSRMGsLRAPVDE).
  Evidence (PMID 12717439; Homo sapiens): Therefore, Chk2 phosphorylates and activates E2F-1 in response to DNA damage, resulting in apoptosis.   These results suggest that the Ser 364 site is phosphorylated by Chk2 and that anti-P-Ser 364 recognises the phosphorylated site in E2F-1.
- CHEK2 up-regulates BRCA1 by phosphorylation at Ser988 (PPLFPIKsFVKTKCK).
  Evidence (PMID 14701743; Homo sapiens, breast cancer cell): In this study, we tested the hypothesis that the brca1-mediated regulation of recombination requires the chk2- and atm-dependent phosphorylation sites.
- CHEK2 up-regulates the activity of RB1 by phosphorylation at Ser612 (MYLSPVRsPKKKGST).
  Evidence (PMID 17380128; Homo sapiens, MCF-7 cell): Phosphorylation of prb at ser612 by chk1/2 leads to a complex between prb and e2f-1 after dna damageprb inhibits cell cycle progression through interactions with the e2f family of transcription factors. Here, we report that dna damage induced not only the dephosphorylation of prb at cdk phosphorylation sites and the binding of prb to e2f-1, but also the phosphorylation of prb at ser612. Phosphorylation of prb at ser612 enhanced the formation of a complex between prb and e2f-1
- TP53 (Cellular tumor antigen p53) increases the expression of CDKN1A by transcriptional regulation.
  Evidence (PMID 21524151; Homo sapiens): P53 then transcriptionally upregulates the expression of target genes, of which p21 is critical for inhibiting G1/S entry.
  Evidence (PMID 14522900; Homo sapiens): In this study, we found that a subset of ING family members strongly repressed human alpha-fetoprotein (AFP) promoter activity but stimulated the p21(WAF1) promoter in parallel experiments in the same cell type, similar to the effects of p53. Both ING1 and p53 were able to suppress AFP transcription and cause p21 induction
  Evidence (PMID 7566157; Homo sapiens): The p21 gene is under the transcriptional control of p53 (ref. 5), suggesting that p21 might promote p53-dependent cell cycle arrest or apoptosis. p21cip1 is a cyclin-dependent kinase (cdk) inhibitor that is transcriptionally activated by p53 in response to dna damage. p53 then transcriptionally upregulates the expression of target genes, of which p21 is critical for inhibiting g1/s entry.
  Evidence (PMID 8242752; Homo sapiens, brain): The ability of p53 to activate transcription from specific sequences suggests that genes induced by p53 may mediate its biological role as a tumor suppressor. Using a subtractive hybridization approach, we identified a gene, named WAF1, whose induction was associated with wild-type but not mutant p53 gene expression in a human brain tumor cell line. The WAF1 gene was localized to chromosome 6p21.2, and its sequence, structure, and activation by p53 was conserved in rodents.
- TP53 increases the expression of MDM2 by transcriptional regulation (indirect).
  Evidence (PMID 7958853; Mus musculus): The p53 tumor suppressor protein trans-activates mdm2 itself, which is therefore considered a component of a p53 negative feedback loop.
- ATM (Serine-protein kinase ATM) stabilizes TP53 by phosphorylation at Ser15 (PSVEPPLsQETFSDL), Ser20 (PLSQETFsDLWKLLP), Ser9 (EEPQSDPsVEPPLSQ), Ser46 (AMDDLMLsPDDIEQW).
  Evidence (PMID 11875057; Homo sapiens): In response to ionizing radiation (ir), atm, the gene product mutated in ataxia telangiectasia, stabilizes and activates p53 through phosphorylation of ser15 and (indirectly) ser20. Here we show that phosphorylation of p53 on ser46, a residue important for p53 apoptotic activity, as well as on ser9, in response to ir also is dependent on the atm protein kinase. one pathway involves the phosphorylation of p53 and its negative regulator mdm2 by ataxia telangiectasia mutated (atm) and chk2 causing p53 activation and stabilization.
  Evidence (PMID 17967874; Homo sapiens, NCI-H1299 cell): The increased interaction between B56gamma and p53 after DNA damage requires ATM-dependent phosphorylation of p53 at Ser15.
  Evidence (PMID 17967874; Homo sapiens): In this study, we show that the increased interaction between B56gamma and p53 after DNA damage requires ATM-dependent phosphorylation of p53 at Ser15.
  Evidence (PMID 20663147; Homo sapiens): Deltanp63 transcriptionally regulates atm to control p53 serine-15 phosphorylation.
  Evidence (PMID 15254178; Homo sapiens, U2-OS cell): Although the stabilization of p53 was apparently concordant with its phosphorylation on N-terminal serine residues in HFFF-2 cells, it did not require the phosphorylation of Ser15 or Ser20 by ATM, a cellular kinase known to phosphorylate and promote the stabilization of p53 in response to DNA damage.
  Evidence (PMID 15254178; Homo sapiens, HaCaT cell): Deltanp63 transcriptionally regulates atm to control p53 serine-15 phosphorylation. We next aimed to identify novel factors that control damage-induced p53 phosphorylation in a keratinocyte model system, and discovered that the epithelial stem cell marker _Np63_ is a novel ATM regulator that controls p53 Serine-15 phosphorylation through transcription of the ATM kinase.
  Evidence (PMID 20663147; Homo sapiens, HaCaT cell): DeltaNp63alpha depletion by RNAi reduces steady-state ATM mRNA and protein levels, and attenuates p53 Serine-15 phosphorylation. Conversely, ectopic expression of DeltaNp63alpha in p63-null tumour cells stimulates ATM transcription and p53 Serine-15 phosphorylation
  Evidence (PMID 17157788; Homo sapiens): Atm/atr are generally sensors of dna damage, but, together with the checkpoint kinases chk1 and chk2, they also function as response effectors by phosphorylation of key substrates, such as p53, brca1, and nbs1. In particular, p53 phosphorylation leads to protein accumulation and activation, which in turn promotes cell-cycle arrest or apoptosis.
- ATM down-regulates the activity of AKT (protein family) (indirect).
  Evidence (PMID 18534819; Homo sapiens, muscle): The decreased atm expression suggests that atm is involved in the development of insulin resistance through down-regulation of akt activity.
- ATM up-regulates the activity of CHEK2 by phosphorylation at Thr68 (SSLETVStQELYSIP), Thr26 (SQPHGSVtQSQGSSS), Ser35 (SQGSSSQsQGISSSS), Ser33 (TQSQGSSsQSQGISS), Ser50 (TSTMPNSsQSSHSSS), Ser28 (PHGSVTQsQGSSSQS), Ser19 (SHGSSACsQPHGSVT).
  Evidence (PMID 16481012; in vitro): Plk3 phosphorylates Chk2 at two residues, serine 62 (S62) and serine 73 (S73) in vitro, and this phosphorylation facilitates subsequent phosphorylation of Chk2 on T68 by ATM in response to DNA damage. When the Chk2 mutant construct GFP-Chk2 S73A (serine 73 mutated to alanine) is transfected into cells, it no longer associates with a large complex in vivo, and manifests a significant reduction in kinase activity.
  Evidence (PMID 12024051; Homo sapiens, HEK-293 cell): We show here that autophosphorylation of chk2 produced in a cell-free system requires trans phosphorylation by a wortmannin-sensitive kinase, probably atm or atr
  Evidence (PMID 10973490; Homo sapiens, HEK-293 cell): Phosphorylation and activation of chk2 are ataxia telangiectasia-mutated (atm) dependent in response to ir
  Evidence (PMID 10973490; Homo sapiens, HEK-293 cell): Phosphorylation and activation of chk2 are ataxia telangiectasia-mutated (atm) dependent in response to iratm- and rad3-related also phosphorylates thr68 in addition to thr26 and ser50, which are not phosphorylated to a significant extent by atm in vitro.
  Evidence (PMID 10973490; Homo sapiens, HEK-293 cell): Phosphorylation and activation of chk2 are ataxia telangiectasia-mutated (atm) dependent in response to irser28 was also found to be phosphorylated in an atm-dependent manner
  Evidence (PMID 10973490; Homo sapiens, HEK-293 cell): Here we show that in vitro, atm phosphorylates the ser-gln/thr-gln (sq/tq) cluster domain (scd) on chk2, which contains seven sq/tq motifs, and thr68 is the major in vitro phosphorylation site by atm. Atm predominantly phosphorylates chk2 at thr68, promoting homodimerization and activation via intramolecular trans-autophosphorylation at thr383/387.
- ATM up-regulates CHEK1 by phosphorylation at Ser317 (ENVKYSSsQPEPRTG), Ser345 (LVQGISFsQPTCPDH).
  Evidence (PMID 20068082; Homo sapiens): Atr (predominantly) or atm (to a lesser extent) phosphorylates chk1 at ser317/345, directly leading to activation.
- ATM up-regulates the activity of ATM by phosphorylation at Ser1981 (SLAFEEGsQSTTISS), Ser367 (DTRSLEIsQSYTTTQ), Ser2996 (QECKRNLsDIDQSFN), Ser1893 (PANLDSEsEHFFRCC).
  Evidence (PMID 21149446; Homo sapiens): In human cells, the activation process involves autophosphorylation on three sites (ser367, ser1893, and ser1981) and acetylation on lys3016. We now describe the identification of a new atm phosphorylation site, thr(p)1885 and an additional autophosphorylation site, ser(p)2996, that is highly dna damage-inducible.
- ATM acts, with unknown effect, on ATM by phosphorylation at Ser440 (SPLLMILsQLLPQQR).
  Evidence (PMID 10608806; in vitro): Putative ATM in vitro targets include p95/nibrin, Mre11, Brca1, Rad17, PTS, WRN, and ATM (S440) itself.
- ATM up-regulates ABL1 by binding.
  Evidence (PMID 9168117; Homo sapiens): Our results demonstrate that the sh3 domain of c-abl interacts with a dpapnpphfp motif (residues 1,373-1,382) of atm.These findings indicate that atm is involved in the activation of c-abl by dna damag
- ATM down-regulates the activity of MDM2 by phosphorylation at Ser386 (DDKITQAsQSQESED), Ser429 (KEESVESsLPLNAIE), Ser395 (SQESEDYsQPSTSSS).
  Evidence (PMID 19816404; Homo sapiens, HEK-293 cell): These data indicate that atm is responsible for directly phosphorylating s386 and s429 after dna damagemdm2 phosphorylation inhibits p53 poly ubiquitination
  Evidence (PMID 12383858; in vitro): Dephosphorylation stabilizes mdm2 and increases its affinity for p53, inducing p53 degredation. ;phosphorylated s260 and s395 ands260d and s395d mutant peptides inhibited binding of binding of a specific monoclonal antibody raised to mdm2. Phosphorylation of mdm2 regulates p53 degradation.
  Evidence (PMID 17936559; Homo sapiens, SAOS-2 cell): Dephosphorylation stabilizes mdm2 and increases its affinity for p53, inducing p53 degredation. ;phosphorylated s260 and s395 ands260d and s395d mutant peptides inhibited binding of binding of a specific monoclonal antibody raised to mdm2. Phosphorylation of mdm2 regulates p53 degradation.
  Evidence (PMID 11331603; Homo sapiens, NCI-H1299 cell): Atm phosphorylates mdm2 on s395 in vitro. Moreover, s395 appears to be phosphorylated in an atm-dependent manner in vivo the precise mechanism through which s395 phosphorylation attenuates mdm2 function is unclear.
- ATM up-regulates BRCA1 by phosphorylation at Ser1387 (EDCSGLSsQSDILTT), Ser1457 (SEKAVLTsQKSSEYP), Ser1466 (KSSEYPIsQNPEGLS), Ser1330 (QMRHQSEsQGVGLSD), Ser1497 (EPGVERSsPSKCPSL), Ser1524 (LQNRNYPsQEELIKV), Ser1423 (AVLEQHGsQPSNSYP), Ser1542 (EEQQLEEsGPHDLTE).
  Evidence (PMID 12183412; Homo sapiens, breast cancer cell): Phosphorylation of serine 1387 in brca1 is specifically required for the atm-mediated s-phase checkpoint after ionizing irradiation.We recently reported that brca1 function is required for appropriate cell cycle arrests after ionizing irradiation in both the s-phase and the g2 phase of the cell cycle. We also found that mutation of serine 1423 in brca1, a target of atm phosphorylation, abrogates the g2-m checkpoint but not the ionizing irradiation-induced s-phase checkpoint. Here we demonstrate that mutation of serine 1387 in brca1, another target of atm phosphorylation, conversely abrogates the radiation-induced s-phase arrest but does not affect the g2-m checkpoint.
  Evidence (PMID 10550055; Homo sapiens, breast cancer cell): The brca1 (breast cancer gene 1) tumor suppressor protein is phosphorylated in response to dna damage. phosphorylation of brca1 by the checkpoint kinase atm may be critical for proper responses to dna double-strand breaks
  Evidence (PMID 19683496; Homo sapiens, lung cancer cell): However, shrna-mediated depletion of cdk1 alone or small molecule cdk1 inhibition abrogated s phase cell-cycle arrest and the phosphorylation of a subset of atr/atm targets after dna damage. Loss of dna damage-induced checkpoint control was caused by a reduction in formation of brca1-containing foci. Mutation of brca1 at s1497 and s1189/s1191 resulted in loss of cdk1-mediated phosphorylation and also compromised formation of brca1-containing foci.
  Evidence (PMID 10550055; Homo sapiens, breast cancer cell): The brca1 (breast cancer gene 1) tumor suppressor protein is phosphorylated in response to dna damage. phosphorylation of brca1 by the checkpoint kinase atm may be critical for proper responses to dna double-strand breaks. Phosphorylation of brca1 on ser1423 and ser1524 by atm
  Evidence (PMID 10550055; Homo sapiens, breast cancer cell): Results from this study indicate that the checkpoint protein kinase atm (mutated in ataxia telangiectasia) was required for phosphorylation of brca1 in response to ionizing radiation. Brca1 is phosphorylated at tyrosine residues in an atm-dependent, radiation-dependent manner.
  Evidence (PMID 10550055; Homo sapiens, breast cancer cell): Phosphorylation of serine 1387 in brca1 is specifically required for the atm-mediated s-phase checkpoint after ionizing irradiation.We recently reported that brca1 function is required for appropriate cell cycle arrests after ionizing irradiation in both the s-phase and the g2 phase of the cell cycle. We also found that mutation of serine 1423 in brca1, a target of atm phosphorylation, abrogates the g2-m checkpoint but not the ionizing irradiation-induced s-phase checkpoint. Here we demonstrate that mutation of serine 1387 in brca1, another target of atm phosphorylation, conversely abrogates the radiation-induced s-phase arrest but does not affect the g2-m checkpoint.
  Evidence (PMID 10550055; Homo sapiens, breast cancer cell): However, shrna-mediated depletion of cdk1 alone or small molecule cdk1 inhibition abrogated s phase cell-cycle arrest and the phosphorylation of a subset of atr/atm targets after dna damage. Loss of dna damage-induced checkpoint control was caused by a reduction in formation of brca1-containing foci. Mutation of brca1 at s1497 and s1189/s1191 resulted in loss of cdk1-mediated phosphorylation and also compromised formation of brca1-containing foci.
  Evidence (PMID 12024016; Homo sapiens): Results from this study indicate that the checkpoint protein kinase atm (mutated in ataxia telangiectasia) was required for phosphorylation of brca1 in response to ionizing radiation. Brca1 is phosphorylated at tyrosine residues in an atm-dependent, radiation-dependent manner.
- ATM up-regulates BUB1 by phosphorylation at Ser314 (SHEDLPAsQERSEVN).
  Evidence (PMID 22099307; Homo sapiens): We also demonstrate that mitotically activated atm phosphorylates bub1, a critical kinetochore protein, on ser314. Atm-mediated bub1 ser314 phosphorylation is required for bub1 activity and is essential for the activation of the spindle checkpoint
- ATM acts, with unknown effect, on BRCA1 by phosphorylation at Ser1524 (LQNRNYPsQEELIKV).
  Evidence (PMID 10550055; Homo sapiens, breast cancer cell): The brca1 (breast cancer gene 1) tumor suppressor protein is phosphorylated in response to dna damage. Results from this study indicate that the checkpoint protein kinase atm (mutated in ataxia telangiectasia) was required for phosphorylation of brca1 in response to ionizing radiation. Atm resides in a complex with brca1 and phosphorylated brca1 in vivo and in vitro in a region that contains clusters of serine-glutamine residues. Phosphorylation of this domain appears to be functionally important because a mutated brca1 protein lacking two phosphorylation sites failed to rescue the radiation hypersensitivity of a brca1-deficient cell line.Atm-dependent phosphorylation of ser1423 or ser1524 also occurred in vivo,
- ATM up-regulates PRKDC by phosphorylation at Thr2609 (LTPMFVEtQASQGTL).
  Evidence (PMID 17189255; Homo sapiens): Atm mediates dna-pkcs phosphorylation at thr-2609 as well as at the adjacent (s/t)q motifs within the thr-2609 cluster. In addition, our data suggest that dna-pkcs- and atm-mediated dna-pkcs phosphorylations are cooperative and required for the full activation of dna-pkcs and the subsequent dsb repair.
- ATM up-regulates ABL1 by phosphorylation at Ser446 (PYPGIDLsQVYELLE).
  Evidence (PMID 9168116; Homo sapiens, neuron): Ataxia telangiectasia mutant protein activates c-abl tyrosine kinase in response to ionizing radiation. Atm kinase domain corrects this defect, as it phosphorylates the c-abl tyrosine kinase in vitro at ser 465, leading to the activation of c-abl.
- ATM stabilizes E2F1 by phosphorylation at Ser31 (ALRLLDSsQIVIISA).
  Evidence (PMID 11459832; Mus musculus): Selective induction of e2f1 in response to dna damage, mediated by atm-dependent phosphorylation. We identify a site for atm/atr phosphorylation in the amino terminus of e2f1 and we show that this site is required for atm-mediated stabilization of e2f1. Finally, we also show that e2f1 is required for dna damaged induced apoptosis in mouse thymocytes.
- ATM stabilizes CDKN1B by phosphorylation at Ser140 (PKTDPSDsQTGLAEQ).
  Evidence (PMID 27611996; Homo sapiens): We also uncovered that ATM phosphorylates p27Kip1 on a previously uncharacterized residue (Ser-140), which leads to its stabilization after induction of DNA double-strand breaks.
- ATR (Serine/threonine-protein kinase ATR) up-regulates CHEK1 by phosphorylation at Ser345 (LVQGISFsQPTCPDH), Ser317 (ENVKYSSsQPEPRTG).
  Evidence (PMID 15775976; Homo sapiens): Atr activation typically leads to chk1 phosphorylation and activation. In response to genotoxic stress, chk1 is phosphorylated on serines 317 (s317) and 345 (s345) by the ataxia-telangiectasia-related (atr) protein kinase.
- ATR stabilizes TP53 by phosphorylation at Ser15 (PSVEPPLsQETFSDL).
  Evidence (PMID 11865061; Homo sapiens): Nhibition of atr kinase activity substantially reduces hypoxia-induced phosphorylation of p53 protein on serine 15 as well as p53 protein accumulation.
- ATR up-regulates the activity of ATM by phosphorylation at Ser1981 (SLAFEEGsQSTTISS).
  Evidence (PMID 17124492; Homo sapiens): Atr-dependent phosphorylation and activation of atm in response to uv treatment or replication fork stalling. Here, we show that atm phosphorylation at ser1981, a characterised autophosphorylation site, is atr-dependent and atm-independent following replication fork stalling or uv treatment
- ATR up-regulates the activity of CHEK2 by phosphorylation at Thr68 (SSLETVStQELYSIP).
  Evidence (PMID 10973490; Homo sapiens, HEK-293 cell): Atm- and rad3-related also phosphorylates thr68 in addition to thr26 and ser50, which are not phosphorylated to a significant extent by atm in vitro.Substitution of thr68 with ala reduced the extent of phosphorylation and activation of chk2 in response to ir
- ATR up-regulates the activity of BRCA1 by phosphorylation at Ser1143 (PMGSSHAsQVCSETP), Thr1394 (SQSDILTtQQRDTMQ), Ser1423 (AVLEQHGsQPSNSYP), Ser1457 (SEKAVLTsQKSSEYP), Ser1280 (QVILAKAsQEHHLSE), Ser1387 (EDCSGLSsQSDILTT).
  Evidence (PMID 11114888; Homo sapiens, HEK-293T cell): Of the four potential phosphoacceptor sites in the BRCA1 (1005–1313) fragment (Ser 1143, Ser 1239, Ser 1280, Ser 1298), Ala substitutions at two sites, Ser 1143 and Ser 1280, reduced the in vitro phosphorylation of GST–BRCA1 (1005–1313) by ATR, whereas substitution of Ser 1239 or Ser 1298 with Ala had little or no effect (Fig. 2C; data not shown). A Ser 1143/Ser 1280 double mutant was a poor substrate for ATR, suggesting that these are the two major in vitro phosphorylation sites on this BRCA1 fragment.   Together, these results demonstrate that ATR and BRCA1 are components of the same genotoxic stress-responsive pathway, and that ATR directly phosphorylates BRCA1 in response to damaged DNA or stalled DNA replication.
  Evidence (PMID 11114888; Homo sapiens, HEK-293T cell): Although no single mutation eliminated the GST–BRCA1 (1314–1863) electrophoretic mobility shift, a quadruple mutant (GST–BRCA14A) containing Ala substitutions at Ser 1387, Thr 1394, Ser 1423, and Ser 1457 showed no alteration in electrophoretic mobility after phosphorylation by ATR-containing immune complexes (Fig.2D). The total incorporation of 32Pi into the GST–BRCA14Asubstrate was reduced by 70% relative to that obtained with wild-type GST–BRCA1 (1314–1863), suggesting that these four residues account for most, but not all of the phosphorylation sites in this fragment.   Together, these results demonstrate that ATR and BRCA1 are components of the same genotoxic stress-responsive pathway, and that ATR directly phosphorylates BRCA1 in response to damaged DNA or stalled DNA replication.
  Evidence (PMID 11278964; Homo sapiens, lymphoblastoid cell line): Brca1 is phosphorylated at ser-1423 and ser-1524 after ir and uv;however, ser-1387 is specifically phosphorylated after ir, and ser-1457 is predominantly phosphorylated after uv.atr controls brca1 phosphorylation in vivo. Taken together, our results support a model in which atm and atr act in parallel but somewhat overlapping pathways of dna damage signaling but respond primarily to different types of dna lesion.
- ATR up-regulates PRKDC by phosphorylation at Thr2609 (LTPMFVEtQASQGTL).
  Evidence (PMID 16908529; Homo sapiens): Finally, in vitro atr-mediated phosphorylation at the t2609 cluster was further confirmed by western blot analysis using phosphospecific antibodies against t2647 (fig. ?(Fig.7e),7e), suggesting that dna-pkcs could be the direct target of atr kinase.
- ATR down-regulates the activity of MDM2 by phosphorylation at Ser407 (SSSIIYSsQEDVKEF).
  Evidence (PMID 14654783; Homo sapiens, NCI-H1299 cell): We found that a major kinase responsible for s407 phosphorylation is atrs407 phosphorylation of mdm2 by atr reduces mdm2-dependent export of p53 from nuclei to cytoplasm.
- ATR down-regulates the activity of CDC25A by phosphorylation.
  Evidence (PMID 29054375; Homo sapiens): ATR and CHK1 mediated loss of CDC25A activity suspends CDKs, such as CDK2, in an inactive phosphorylated state, blocking initiation of DNA replication origins. In the presence of replication stalling, activated CHK1 and ATR phosphorylates CDC25A and promotes its degradation.
- ATR up-regulates BRCA1 by phosphorylation.
  Evidence (PMID 23422745; Homo sapiens): The phosphorylation of atr and atm substrates, chk1, chk2, h2ax, and brca1 was significantly reduced or abrogated in mutant cells.
- ATR stabilizes E2F1 by phosphorylation at Ser31 (ALRLLDSsQIVIISA).
  Evidence (PMID 11459832; Mus musculus, thymocyte): These results thus suggest that this serine 31 residue is indeed an atm/atr phosphorylation site and in fact is the major site for atm/atr-mediated phosphorylation within e2f1. Thus, it is possible that the atm/atr-mediated phosphorylation inhibits the binding and function of skp2 and thus prevents the normal degradation of e2f1
- CDKN2A (Tumor suppressor ARF) stabilizes TP53 (indirect).
  Evidence (PMID 12091906; Homo sapiens): P14/p19 ARF functions by antagonizing MDM2 and thereby stabilizing p53 (refs. 17,18). Thus, loss of p14/p19ARF impairs p53-mediated growth arrest and/or apoptosis in response to activated oncogenes
- CDKN2A up-regulates the activity of ATR by phosphorylation.
  Evidence (PMID 15775976; Homo sapiens): Regulation of NF-kappaB and p53 through activation of ATR and Chk1 by the ARF tumour suppressorInduction of ATR activity in Hs68 E2F1ER cells by endogenous ARF.
- CDKN2A down-regulates the activity of MDM2 by relocalization.
  Evidence (PMID 23416275; Homo sapiens): We propose that p14(arf) increases the binding of p53-mdm2 complexes to chromatin, thereby limiting the access of protein deacetylases to p53.
- AKT (protein family: AKT1, AKT2, AKT3) down-regulates CHEK1 by phosphorylation at Ser280 (AKRPRVTsGGVSESP).
  Evidence (PMID 15107605; Homo sapiens): The chk1 protein phosphorylated by pkb on serine 280 does not enter into protein complexes after replication arrest. Moreover, chk1 phosphorylated by pkb fails to undergo activating phosphorylation on serine 345 by atm/atr. Phosphorylation by atm/atr and association with other checkpoint proteins are essential steps in activation of chk1.
- AKT (protein family) down-regulates CDKN1B by binding.
  Evidence (PMID 23400686; Homo sapiens): Furthermore, akt promotes cell cycle progression through downregulation of the cyclin dependent kinase inhibitor p27kip1.
- AKT (protein family) down-regulates the activity of GSK3B by phosphorylation at Ser9 (SGRPRTTsFAESCKP).
  Evidence (PMID 16293724; Homo sapiens, HEK-293T cell): Free Gbg subunits liberated upon Gas activation,directly stimulate the activity of PI3K and Akt, leading to phosphorylation and inactivation of GSK-3b. Ultimately, these processes result in the stabilization and nuclear translocation of b-catenin, thereby stimulating LEF and b-catenin–dependent gene expression and the aberrant growth of colon cancer cells.
  Evidence (PMID 23552696; Homo sapiens): Active AKT, a common mediator of cell survival signals induced by radiation through multiple intracellular signaling pathways,11, 12 suppresses apoptosis. AKT positively regulates cyclin D1 expression through inactivation of glycogen synthase kinase 3_ (GSK3_). The AKT-mediated phosphorylation of glycogen synthase kinase 3_ on serine9 decreases its kinase activity for Thr286 of cyclin D1, which inhibits the nuclear export and the cytoplasmic proteasomal degradation of cyclin D1
  Evidence (PMID 9373175; Homo sapiens, HEK-293 cell): Evidence that the inhibition of glycogen synthase kinase-3_ by IGF-1 is mediated by PDK1/PKB-induced phosphorylation of Ser-9
- AKT (protein family) up-regulates BRCA1 by phosphorylation at Thr509 (LKRKRRPtSGLHPED), Ser694 (QTSKRHDsDTFPELK).
  Evidence (PMID 17428466; Homo sapiens, breast cancer cell): Phosphatidylinositol 3-kinase/akt signaling enhances nuclear localization and transcriptional activity of brca1. mutation of threonine 509 in brca1, the site of akt phosphorylation, to an alanine, attenuates the ability of heregulin to induce brca1 nuclear accumulation
  Evidence (PMID 20085797; Homo sapiens, breast cancer cell): We identify a novel akt phosphorylation site in brca1 at s694 which is responsive to activation of these signaling pathways. These data suggest akt phosphorylation of brca1 increases total protein expression by preventing proteasomal degradation
- AKT (protein family) down-regulates the activity of CDKN1B by phosphorylation at Thr198 (PGLRRRQt), Thr157 (GIRKRPAtDDSSTQN).
  Evidence (PMID 12042314; Homo sapiens): Because Thr198-phosphorylated p27Kip1 was localized only in the cytoplasm, Akt might promote 14-3-3 binding to p27Kip1 by phosphorylation at Thr198, allowing its cytoplasmic localization and degradation.
  Evidence (PMID 18570873; Homo sapiens): Mtor may promote g1 progression in part through sgk1 activation and deregulate the cell cycle in cancers through both akt- and sgk-mediated p27 t157 phosphorylation and cytoplasmic p27 mislocalization.
- AKT (protein family) up-regulates the activity of MDM2 by phosphorylation at Ser188 (RKRHKSDsISLSFDE), Ser186 (RQRKRHKsDSISLSF), Ser166 (SSRRRAIsETEENSD).
  Evidence (PMID 15169778; Homo sapiens): Stabilization of mdm2 via decreased ubiquitination is mediated by protein kinase b/akt-dependent phosphorylationhere we show that pkb inhibits mdm2 self-ubiquitination via phosphorylation of mdm2 on ser(166) and ser(188)
  Evidence (PMID 11504915; Homo sapiens): Mitogen-induced activation of phosphatidylinositol 3-kinase (pi3-kinase) and its downstream target, the akt/pkb serine-threonine kinase, results in phosphorylation of mdm2 on serine 166 and serine 186. Phosphorylation on these sites is necessary for translocation of mdm2 from the cytoplasm into the nucleus.Both akt expression and serum treatment induced phosphorylation of mdm2 at ser186.
  Evidence (PMID 15169778; Homo sapiens): Stabilization of mdm2 via decreased ubiquitination is mediated by protein kinase b/akt-dependent phosphorylation.

Genes: ABL1, AKT1, AKT2, AKT3, ATM, ATR, BRCA1, BUB1, CCNB1, CCND1, CCNE2, CDC25A, CDK1, CDK2, CDK4, CDKN1A, CDKN1B, CDKN2A, CHEK1, CHEK2, E2F1, GSK3B, HIPK2, MDM2, MRE11, MYC, NBN, PRKDC, RAD50, RAD51, RAD52, RB1, SMAD3, TP53